Pathway: Phosphatidylinositol signaling system
KEGG reference pathway map04070
Class: Environmental Information Processing > Signal transduction

Reactions
* 1D-myo-Inositol 3-phosphate => myo-Inositol. Reaction R01187: 1D-myo-Inositol 3-phosphate + H2O <=> myo-Inositol + Orthophosphate [EC 3.1.3.25]. Catalysed by myo-inositol-1(or 4)-monophosphatase (IMPA, suhB, K01092); inositol-phosphate phosphatase / L-galactose 1-phosphate phosphatase (VTC4, K10047); inositol-phosphate phosphatase / L-galactose 1-phosphate phosphatase / histidinol-phosphatase (IMPL2, K18649). Genes: human IMPA1, IMPA2; budding yeast INM2, INM1; Arabidopsis IMPL1, VTC4, IMPL2; E. coli suhB.
* myo-Inositol + CDP-diacylglycerol => 1-Phosphatidyl-D-myo-inositol. Reaction R01802: CDP-diacylglycerol + myo-Inositol <=> CMP + 1-Phosphatidyl-D-myo-inositol [EC 2.7.8.11]. Catalysed by CDP-diacylglycerol--inositol 3-phosphatidyltransferase (CDIPT, K00999). Genes: human CDIPT; budding yeast PIS1; Arabidopsis PIS1, PIS2.
* 1-Phosphatidyl-D-myo-inositol => 1,2-Diacyl-sn-glycerol + Inositol 1-phosphate. Reaction R03332: 1-Phosphatidyl-D-myo-inositol + H2O <=> Inositol 1-phosphate + 1,2-Diacyl-sn-glycerol [EC 3.1.4.11, 3.1.4.3, 4.6.1.13]. Catalysed by phosphatidylinositol phospholipase C, gamma-1 (PLCG1, K01116); phosphatidylinositol phospholipase C, delta (PLCD, K05857); phosphatidylinositol phospholipase C, beta (PLCB, K05858); phosphatidylinositol phospholipase C, gamma-2 (PLCG2, K05859); phosphatidylinositol phospholipase C, epsilon (PLCE, K05860); phosphatidylinositol phospholipase C, zeta (PLCZ, K05861). Genes: human PLCG1, PLCD3, PLCD1, PLCD4, PLCB1, PLCB2, PLCB3, PLCB4, PLCG2, PLCE1, PLCZ1; budding yeast PLC1; Arabidopsis AT2G40116, PLC2, PLC9, PLC8, AT3G55940, PLC1, PLC5, PLC4.
* Inositol 1-phosphate => myo-Inositol. Reaction R01185: Inositol 1-phosphate + H2O <=> myo-Inositol + Orthophosphate [EC 3.1.3.25]. Catalysed by myo-inositol-1(or 4)-monophosphatase (IMPA, suhB, K01092); inositol-phosphate phosphatase / L-galactose 1-phosphate phosphatase (VTC4, K10047); inositol-phosphate phosphatase / L-galactose 1-phosphate phosphatase / histidinol-phosphatase (IMPL2, K18649). Genes: human IMPA1, IMPA2; budding yeast INM2, INM1; Arabidopsis IMPL1, VTC4, IMPL2; E. coli suhB.
* 1,2-Diacyl-sn-glycerol => Phosphatidate. Reaction R02240: ATP + 1,2-Diacyl-sn-glycerol <=> ADP + Phosphatidate [EC 2.7.1.107]. Catalysed by diacylglycerol kinase (ATP) (dgkA, DGK, K00901). Genes: human DGKK, DGKA, DGKB, DGKG, DGKH, DGKQ, DGKZ, DGKE, DGKD, DGKI; Arabidopsis DGK3, DGK5, DGK6, DGK7, DGK1, DGK4, DGK2; E. coli dgkA.
* Phosphatidate => CDP-diacylglycerol. Reaction R01799: CTP + Phosphatidate <=> Diphosphate + CDP-diacylglycerol [EC 2.7.7.41]. Catalysed by phosphatidate cytidylyltransferase (CDS1, CDS2, K00981). Genes: human CDS1, CDS2; budding yeast CDS1; Arabidopsis CDS1, CDS4, CDS5, CDS2, AT4G26770; E. coli cdsA, ynbB.
* 1-Phosphatidyl-D-myo-inositol => 1-Phosphatidyl-1D-myo-inositol 4-phosphate. Reaction R03361: ATP + 1-Phosphatidyl-D-myo-inositol <=> ADP + 1-Phosphatidyl-1D-myo-inositol 4-phosphate [EC 2.7.1.67]. Catalysed by phosphatidylinositol 4-kinase A (PI4KA, K00888); phosphatidylinositol 4-kinase type 2 (PI4K2, K13711); phosphatidylinositol 4-kinase B (PI4KB, K19801). Genes: human PI4KA, PI4KB, PI4K2B, PI4K2A; budding yeast STT4, LSB6, PIK1; Arabidopsis ATPI4K_ALPHA, AT1G51040, PI-4KBETA2, PI-4KBETA1.
* 1-Phosphatidyl-1D-myo-inositol 4-phosphate => 1-Phosphatidyl-D-myo-inositol 4,5-bisphosphate. Reaction R03469: ATP + 1-Phosphatidyl-1D-myo-inositol 4-phosphate <=> ADP + 1-Phosphatidyl-D-myo-inositol 4,5-bisphosphate [EC 2.7.1.68]. Catalysed by 1-phosphatidylinositol-4-phosphate 5-kinase (PIP5K, K00889). Genes: human PIP5K1C, PIP5K1A, PIP5K1B; budding yeast MSS4; Arabidopsis PIPK11, AT1G10900, PIP5K1, AT1G60890, PIP5K2, PIP5K3, PIP5K5, PIP5K6, PIP5K9, PIP5K4, PIPK10.
* 1-Phosphatidyl-D-myo-inositol 4,5-bisphosphate => D-myo-Inositol 1,4,5-trisphosphate + 1,2-Diacyl-sn-glycerol. Reaction R03435: 1-Phosphatidyl-D-myo-inositol 4,5-bisphosphate + H2O <=> D-myo-Inositol 1,4,5-trisphosphate + 1,2-Diacyl-sn-glycerol [EC 3.1.4.11]. Catalysed by phosphatidylinositol phospholipase C, gamma-1 (PLCG1, K01116); phosphatidylinositol phospholipase C, delta (PLCD, K05857); phosphatidylinositol phospholipase C, beta (PLCB, K05858); phosphatidylinositol phospholipase C, gamma-2 (PLCG2, K05859); phosphatidylinositol phospholipase C, epsilon (PLCE, K05860); phosphatidylinositol phospholipase C, zeta (PLCZ, K05861). Genes: human PLCG1, PLCD3, PLCD1, PLCD4, PLCB1, PLCB2, PLCB3, PLCB4, PLCG2, PLCE1, PLCZ1; budding yeast PLC1; Arabidopsis AT2G40116, PLC2, PLC9, PLC8, AT3G55940, PLC1, PLC5, PLC4.
* D-myo-Inositol 1,4,5-trisphosphate => 1D-myo-Inositol 1,4-bisphosphate. Reaction R03394: D-myo-Inositol 1,4,5-trisphosphate + H2O <=> 1D-myo-Inositol 1,4-bisphosphate + Orthophosphate [EC 3.1.3.56]. Catalysed by inositol polyphosphate 5-phosphatase INPP5A (INPP5A, K01106). Genes: human INPP5J, INPP5A, INPP5K.
* 1D-myo-Inositol 1,4-bisphosphate => myo-Inositol 4-phosphate. Reaction R03427: 1D-myo-Inositol 1,3,4-trisphosphate + H2O <=> D-myo-Inositol 3,4-bisphosphate + Orthophosphate [EC 3.1.3.57]. Catalysed by inositol polyphosphate 1-phosphatase (INPP1, K01107); 3'(2'), 5'-bisphosphate nucleotidase / inositol polyphosphate 1-phosphatase (SAL, K15422). Genes: human INPP1; Arabidopsis AT5G09290, SAL1, AT5G63990, SAL2.
* myo-Inositol 4-phosphate => myo-Inositol. Reaction R01186: myo-Inositol 4-phosphate + H2O <=> myo-Inositol + Orthophosphate [EC 3.1.3.25]. Catalysed by myo-inositol-1(or 4)-monophosphatase (IMPA, suhB, K01092); inositol-phosphate phosphatase / L-galactose 1-phosphate phosphatase (VTC4, K10047); inositol-phosphate phosphatase / L-galactose 1-phosphate phosphatase / histidinol-phosphatase (IMPL2, K18649). Genes: human IMPA1, IMPA2; budding yeast INM2, INM1; Arabidopsis IMPL1, VTC4, IMPL2; E. coli suhB.
* D-myo-Inositol 1,4,5-trisphosphate => 1D-myo-Inositol 1,3,4,5-tetrakisphosphate. Reaction R03433: ATP + D-myo-Inositol 1,4,5-trisphosphate <=> ADP + 1D-myo-Inositol 1,3,4,5-tetrakisphosphate [EC 2.7.1.127]. Catalysed by 1D-myo-inositol-triphosphate 3-kinase (ITPK, K00911). Genes: human ITPKA, ITPKB, ITPKC.
* 1D-myo-Inositol 1,3,4,5-tetrakisphosphate => 1D-myo-Inositol 1,3,4-trisphosphate. Reaction R03430: 1D-myo-Inositol 1,3,4,5-tetrakisphosphate + H2O <=> 1D-myo-Inositol 1,3,4-trisphosphate + Orthophosphate [EC 3.1.3.56]. Catalysed by inositol polyphosphate 5-phosphatase INPP5A (INPP5A, K01106). Genes: human INPP5J, INPP5A, INPP5K.
* 1D-myo-Inositol 1,3,4-trisphosphate => D-myo-Inositol 3,4-bisphosphate. Reaction R03393: 1D-myo-Inositol 1,4-bisphosphate + H2O <=> myo-Inositol 4-phosphate + Orthophosphate [EC 3.1.3.57]. Catalysed by inositol polyphosphate 1-phosphatase (INPP1, K01107); 3'(2'), 5'-bisphosphate nucleotidase / inositol polyphosphate 1-phosphatase (SAL, K15422). Genes: human INPP1; Arabidopsis AT5G09290, SAL1, AT5G63990, SAL2.
* 1D-myo-Inositol 1,3,4-trisphosphate => 1D-myo-Inositol 1,3,4,6-tetrakisphosphate. Reaction R03429: ATP + 1D-myo-Inositol 1,3,4-trisphosphate <=> ADP + 1D-myo-Inositol 1,3,4,6-tetrakisphosphate [EC 2.7.1.159]. Catalysed by inositol-1,3,4-trisphosphate 5/6-kinase / inositol-tetrakisphosphate 1-kinase (ITPK1, K00913). Genes: human ITPK1; Arabidopsis AT4G08170, AT4G33770, ITPK1.
* 1D-myo-Inositol 1,3,4,6-tetrakisphosphate => 1D-myo-Inositol 1,3,4,5,6-pentakisphosphate. Reaction R03478: ATP + 1D-myo-Inositol 1,3,4,6-tetrakisphosphate <=> ADP + 1D-myo-Inositol 1,3,4,5,6-pentakisphosphate [EC 2.7.1.140]. Catalysed by inositol-polyphosphate multikinase (IPMK, IPK2, K00915). Genes: human IPMK; budding yeast ARG82; Arabidopsis IPK2a, IPK2BETA.
* 1D-myo-Inositol 1,3,4,5,6-pentakisphosphate => Phytic acid. Reaction R05202: Phytic acid + ADP <=> 1D-myo-Inositol 1,3,4,5,6-pentakisphosphate + ATP [EC 2.7.1.158]. Catalysed by inositol-pentakisphosphate 2-kinase (IPPK, K10572); inositol-pentakisphosphate 2-kinase (IPK1, K19786). Genes: human IPPK; budding yeast IPK1; Arabidopsis AT1G22100, AT1G58643, AT1G58936, AT1G59312, IPK1.
* Phytic acid => 1-Diphosinositol pentakisphosphate. Reaction R05799: ATP + Phytic acid <=> ADP + 1-Diphosinositol pentakisphosphate [EC 2.7.4.24]. Catalysed by inositol-hexakisphosphate/diphosphoinositol-pentakisphosphate 1-kinase (PPIP5K, VIP, K13024). Genes: human PPIP5K2, PPIP5K1; budding yeast VIP1; Arabidopsis AT3G01310, AT5G15070.
* 1-Diphosinositol pentakisphosphate => 1D-myo-Inositol 1,5-bis(diphosphate) 2,3,4,6-tetrakisphosphate. Reaction R10548: ATP + 1-Diphosinositol pentakisphosphate <=> ADP + 1D-myo-Inositol 1,5-bis(diphosphate) 2,3,4,6-tetrakisphosphate [EC 2.7.4.21]. Catalysed by inositol-hexakisphosphate 5-kinase (IP6K, IHPK, K07756). Genes: human IP6K3, IP6K2, IP6K1; budding yeast KCS1.
* Phytic acid => 5-PP-InsP5. Reaction R09087: ATP + Phytic acid <=> ADP + 5-PP-InsP5 [EC 2.7.4.21]. Catalysed by inositol-hexakisphosphate 5-kinase (IP6K, IHPK, K07756). Genes: human IP6K3, IP6K2, IP6K1; budding yeast KCS1.
* 5-PP-InsP5 => 1D-myo-Inositol 1,5-bis(diphosphate) 2,3,4,6-tetrakisphosphate. Reaction R08964: ATP + 5-PP-InsP5 <=> ADP + 1D-myo-Inositol 1,5-bis(diphosphate) 2,3,4,6-tetrakisphosphate [EC 2.7.4.24]. Catalysed by inositol-hexakisphosphate/diphosphoinositol-pentakisphosphate 1-kinase (PPIP5K, VIP, K13024). Genes: human PPIP5K2, PPIP5K1; budding yeast VIP1; Arabidopsis AT3G01310, AT5G15070.
* 1D-myo-Inositol 1,3,4-trisphosphate => D-myo-Inositol 1,3-bisphosphate. Reaction R10950: 1D-myo-Inositol 1,3,4-trisphosphate + H2O <=> D-myo-Inositol 1,3-bisphosphate + Orthophosphate [EC 3.1.3.66]. Catalysed by inositol polyphosphate-4-phosphatase (INPP4, K01109). Genes: human INPP4A, INPP4B.
* D-myo-Inositol 1,3-bisphosphate => Inositol 1-phosphate. Reaction R03330: D-myo-Inositol 1,3-bisphosphate + H2O <=> Inositol 1-phosphate + Orthophosphate [EC 3.1.3.64]. Catalysed by myotubularin (MTM1, K01108). Genes: human MTM1.
* 1D-myo-Inositol 1,3,4,5-tetrakisphosphate => 1D-myo-Inositol 1,3,4,5,6-pentakisphosphate. Reaction R10953: ATP + 1D-myo-Inositol 1,3,4,5-tetrakisphosphate <=> ADP + 1D-myo-Inositol 1,3,4,5,6-pentakisphosphate [EC 2.7.1.151]. Catalysed by inositol-polyphosphate multikinase (IPMK, IPK2, K00915). Genes: human IPMK; budding yeast ARG82; Arabidopsis IPK2a, IPK2BETA.
* D-myo-Inositol 1,4,5-trisphosphate => 1D-myo-Inositol 1,4,5,6-tetrakisphosphate. Reaction R05800: ATP + D-myo-Inositol 1,4,5-trisphosphate <=> ADP + 1D-myo-Inositol 1,4,5,6-tetrakisphosphate [EC 2.7.1.151]. Catalysed by inositol-polyphosphate multikinase (IPMK, IPK2, K00915). Genes: human IPMK; budding yeast ARG82; Arabidopsis IPK2a, IPK2BETA.
* 1D-myo-Inositol 1,4,5,6-tetrakisphosphate => 1D-myo-Inositol 1,3,4,5,6-pentakisphosphate. Reaction R05801: ATP + 1D-myo-Inositol 1,4,5,6-tetrakisphosphate <=> ADP + 1D-myo-Inositol 1,3,4,5,6-pentakisphosphate [EC 2.7.1.151]. Catalysed by inositol-polyphosphate multikinase (IPMK, IPK2, K00915). Genes: human IPMK; budding yeast ARG82; Arabidopsis IPK2a, IPK2BETA.
* 1-Phosphatidyl-D-myo-inositol 4,5-bisphosphate => 1-Phosphatidyl-1D-myo-inositol 4-phosphate. Reaction R04404: 1-Phosphatidyl-D-myo-inositol 4,5-bisphosphate + H2O <=> 1-Phosphatidyl-1D-myo-inositol 4-phosphate + Orthophosphate [EC 3.1.3.36]. Catalysed by inositol polyphosphate 5-phosphatase INPP5B/F (INPP5B_F, K01099); inositol polyphosphate 5-phosphatase INPP5E (INPP5E, K20278); synaptojanin (SYNJ, K20279). Genes: human INPP5B, OCRL, INPP5E, SYNJ1, SYNJ2; budding yeast INP51, INP52, INP53.
* 1-Phosphatidyl-1D-myo-inositol 4-phosphate => 1-Phosphatidyl-1D-myo-inositol 3,4-bisphosphate. Reaction R05795: ATP + 1-Phosphatidyl-1D-myo-inositol 4-phosphate <=> ADP + 1-Phosphatidyl-1D-myo-inositol 3,4-bisphosphate [EC 2.7.1.154]. Catalysed by phosphatidylinositol-4-phosphate 3-kinase (PIK3C2, K00923); phosphoinositide-3-kinase regulatory subunit alpha/beta/delta (PIK3R1_2_3, K02649). Genes: human PIK3C2A, PIK3C2B, PIK3C2G, P3R3URF-PIK3R3, PIK3R5, PIK3R1, PIK3R2, PIK3R3.
* 1-Phosphatidyl-1D-myo-inositol 3,4-bisphosphate => 1-Phosphatidyl-1D-myo-inositol 3-phosphate. Reaction R04372: D-myo-Inositol 3,4-bisphosphate + H2O <=> 1D-myo-Inositol 3-phosphate + Orthophosphate [EC 3.1.3.66]. Catalysed by inositol polyphosphate-4-phosphatase (INPP4, K01109). Genes: human INPP4A, INPP4B.
* 1-Phosphatidyl-1D-myo-inositol 3-phosphate => 1-Phosphatidyl-D-myo-inositol. Reaction R03363: 1-Phosphatidyl-1D-myo-inositol 3-phosphate + H2O <=> 1-Phosphatidyl-D-myo-inositol + Orthophosphate [EC 3.1.3.64, 3.1.3.67]. Catalysed by myotubularin (MTM1, K01108); phosphatidylinositol-3,4,5-trisphosphate 3-phosphatase and dual-specificity protein phosphatase PTEN (PTEN, K01110). Genes: human MTM1, PTEN; budding yeast TEP1; Arabidopsis PEN2, PEN3, PTEN1.
* 1-Phosphatidyl-D-myo-inositol => 1-Phosphatidyl-1D-myo-inositol 3-phosphate. Reaction R03362: ATP + 1-Phosphatidyl-D-myo-inositol <=> ADP + 1-Phosphatidyl-1D-myo-inositol 3-phosphate [EC 2.7.1.137, 2.7.1.154]. Catalysed by phosphatidylinositol 3-kinase (PIK3C3, VPS34, K00914); phosphatidylinositol-4-phosphate 3-kinase (PIK3C2, K00923); phosphoinositide-3-kinase regulatory subunit alpha/beta/delta (PIK3R1_2_3, K02649). Genes: human PIK3C3, PIK3C2A, PIK3C2B, PIK3C2G, P3R3URF-PIK3R3, PIK3R5, PIK3R1, PIK3R2, PIK3R3; budding yeast VPS34; Arabidopsis VPS34.
* 1-Phosphatidyl-1D-myo-inositol 3-phosphate => 1-Phosphatidyl-1D-myo-inositol 3,5-bisphosphate. Reaction R05802: ATP + 1-Phosphatidyl-1D-myo-inositol 3-phosphate <=> ADP + 1-Phosphatidyl-1D-myo-inositol 3,5-bisphosphate [EC 2.7.1.150]. Catalysed by 1-phosphatidylinositol-3-phosphate 5-kinase (PIKFYVE, FAB1, K00921). Genes: human PIKFYVE; budding yeast FAB1; Arabidopsis FAB1D, FAB1C, FAB1B, FAB1A.
* 1-Phosphatidyl-1D-myo-inositol 3,5-bisphosphate => 1-Phosphatidyl-1D-myo-inositol 5-phosphate. Reaction R10928: 1-Phosphatidyl-1D-myo-inositol 3,5-bisphosphate + H2O <=> 1-Phosphatidyl-1D-myo-inositol 5-phosphate + Orthophosphate [EC 3.1.3.95]. Catalysed by myotubularin (MTM1, K01108); myotubularin-related protein 1/2 (MTMR1_2, K18081); myotubularin-related protein 3/4 (MTMR3_4, ZFYVE10_11, K18082); myotubularin-related protein 6/7/8 (MTMR6_7_8, K18083); myotubularin-related protein 14 (MTMR14, K18086). Genes: human MTM1, MTMR1, MTMR2, MTMR3, MTMR4, MTMR8, MTMR6, MTMR7, MTMR14; budding yeast YMR1; Arabidopsis MTM1, MTM2.
* 1-Phosphatidyl-1D-myo-inositol 5-phosphate => 1-Phosphatidyl-D-myo-inositol 4,5-bisphosphate. Reaction R05803: ATP + 1-Phosphatidyl-1D-myo-inositol 5-phosphate <=> ADP + 1-Phosphatidyl-D-myo-inositol 4,5-bisphosphate [EC 2.7.1.149]. Catalysed by 1-phosphatidylinositol-5-phosphate 4-kinase (PIP4K2, K00920). Genes: human PIP4K2A, PIP4K2C, PIP4K2B.
* 1-Phosphatidyl-D-myo-inositol 4,5-bisphosphate => Phosphatidylinositol-3,4,5-trisphosphate. Reaction R04545: ATP + 1-Phosphatidyl-D-myo-inositol 4,5-bisphosphate <=> ADP + Phosphatidylinositol-3,4,5-trisphosphate [EC 2.7.1.153]. Catalysed by phosphatidylinositol-4,5-bisphosphate 3-kinase catalytic subunit alpha/beta/delta (PIK3CA_B_D, K00922); phosphoinositide-3-kinase regulatory subunit alpha/beta/delta (PIK3R1_2_3, K02649). Genes: human PIK3CA, PIK3CB, PIK3CD, PIK3CG, P3R3URF-PIK3R3, PIK3R5, PIK3R1, PIK3R2, PIK3R3.
* Phosphatidylinositol-3,4,5-trisphosphate => 1-Phosphatidyl-D-myo-inositol 4,5-bisphosphate. Reaction R04513: Phosphatidylinositol-3,4,5-trisphosphate + H2O <=> 1-Phosphatidyl-D-myo-inositol 4,5-bisphosphate + Orthophosphate [EC 3.1.3.67]. Catalysed by phosphatidylinositol-3,4,5-trisphosphate 3-phosphatase and dual-specificity protein phosphatase PTEN (PTEN, K01110). Genes: human PTEN; budding yeast TEP1; Arabidopsis PEN2, PEN3, PTEN1.
* 1-Phosphatidyl-D-myo-inositol 4,5-bisphosphate => 1-Phosphatidyl-1D-myo-inositol 5-phosphate. Reaction R08981: 1-Phosphatidyl-D-myo-inositol 4,5-bisphosphate + H2O <=> 1-Phosphatidyl-1D-myo-inositol 5-phosphate + Orthophosphate [EC 3.1.3.78]. Catalysed by phosphatidylinositol-4,5-bisphosphate 4-phosphatase (TMEM55, K13084). Genes: human PIP4P2, PIP4P1.
* Phosphatidylinositol-3,4,5-trisphosphate => 1-Phosphatidyl-1D-myo-inositol 3,4-bisphosphate. Reaction R09827: Phosphatidylinositol-3,4,5-trisphosphate + H2O <=> 1-Phosphatidyl-1D-myo-inositol 3,4-bisphosphate + Orthophosphate [EC 3.1.3.36, 3.1.3.86]. Catalysed by inositol polyphosphate 5-phosphatase INPP5B/F (INPP5B_F, K01099); phosphatidylinositol-3,4,5-trisphosphate 5-phosphatase 1 (SHIP1, INPP5D, K03084); phosphatidylinositol-3,4,5-trisphosphate 5-phosphatase 2 (SHIP2, INPPL1, K15909); inositol polyphosphate 5-phosphatase INPP5E (INPP5E, K20278); synaptojanin (SYNJ, K20279). Genes: human INPP5B, OCRL, INPP5E, SYNJ1, SYNJ2, INPP5D, INPPL1; budding yeast INP51, INP52, INP53.
* 1-Phosphatidyl-1D-myo-inositol 3,4-bisphosphate => 1-Phosphatidyl-1D-myo-inositol 4-phosphate. Reaction R06875: 1-Phosphatidyl-1D-myo-inositol 3,4-bisphosphate + H2O <=> 1-Phosphatidyl-1D-myo-inositol 4-phosphate + Orthophosphate [EC 3.1.3.64]. Catalysed by myotubularin (MTM1, K01108). Genes: human MTM1.
* 1-Phosphatidyl-1D-myo-inositol 4-phosphate => 1,2-Diacyl-sn-glycerol + 1D-myo-Inositol 1,4-bisphosphate. Reaction R10952: 1-Phosphatidyl-1D-myo-inositol 4-phosphate + H2O <=> 1D-myo-Inositol 1,4-bisphosphate + 1,2-Diacyl-sn-glycerol [EC 3.1.4.11]. Catalysed by phosphatidylinositol phospholipase C, gamma-1 (PLCG1, K01116); phosphatidylinositol phospholipase C, delta (PLCD, K05857); phosphatidylinositol phospholipase C, beta (PLCB, K05858); phosphatidylinositol phospholipase C, gamma-2 (PLCG2, K05859); phosphatidylinositol phospholipase C, epsilon (PLCE, K05860); phosphatidylinositol phospholipase C, zeta (PLCZ, K05861). Genes: human PLCG1, PLCD3, PLCD1, PLCD4, PLCB1, PLCB2, PLCB3, PLCB4, PLCG2, PLCE1, PLCZ1; budding yeast PLC1; Arabidopsis AT2G40116, PLC2, PLC9, PLC8, AT3G55940, PLC1, PLC5, PLC4.
* 1-Phosphatidyl-1D-myo-inositol 4-phosphate => 1-Phosphatidyl-D-myo-inositol. Reaction R11680: 1-Phosphatidyl-1D-myo-inositol 4-phosphate + H2O <=> 1-Phosphatidyl-D-myo-inositol + Orthophosphate [EC 3.1.3.-]. Catalysed by phosphatidylinositol 4-phosphatase (SAC1, SACM1L, K21797); phosphatidylinositol 4-phosphatase (SAC2, INPP5F, K21798). Genes: human SACM1L, INPP5F; budding yeast SAC1; Arabidopsis RHD4, SAC8, ATSAC1B.
* 1-Phosphatidyl-D-myo-inositol => 1-Phosphatidyl-1D-myo-inositol 5-phosphate. Reaction R10951: ATP + 1-Phosphatidyl-D-myo-inositol <=> ADP + 1-Phosphatidyl-1D-myo-inositol 5-phosphate [EC 2.7.1.150]. Catalysed by 1-phosphatidylinositol-3-phosphate 5-kinase (PIKFYVE, FAB1, K00921). Genes: human PIKFYVE; budding yeast FAB1; Arabidopsis FAB1D, FAB1C, FAB1B, FAB1A.

Interactions and regulation
* 2.7.1.127 activates CALM.

Other orthologs on the map
* calmodulin (CALM, K02183): human CALML6, CALML5, CALM1, CALM2, CALM3, CALML3, CALML4; budding yeast CMD1
* classical protein kinase C alpha type (PRKCA, K02677) [EC 2.7.11.13]: human PRKCA, PRKCB, PRKCG; budding yeast PKC1
* inositol 1,4,5-triphosphate receptor type 1 (ITPR1, K04958): human ITPR1
* inositol 1,4,5-triphosphate receptor type 2 (ITPR2, K04959): human ITPR2
* inositol 1,4,5-triphosphate receptor type 3 (ITPR3, K04960): human ITPR3
* Golgi-resident PAP phosphatase (IMPAD1, IMPA3, K15759) [EC 3.1.3.7]: human BPNT2
* classical protein kinase C beta type (PRKCB, K19662) [EC 2.7.11.13]: human PRKCB
* classical protein kinase C gamma type (PRKCG, K19663) [EC 2.7.11.13]: human PRKCG

Other compounds on the map
* Calcium cation (C00076)

Related pathways
* Calcium signaling pathway (map04020)
* Endocytosis (map04144)
* PI3K-Akt signaling pathway (map04151)
* Focal adhesion (map04510)

References
* Sasaki T et al. Mammalian phosphoinositide kinases and phosphatases. Prog Lipid Res 48:307-43 (2009) doi:10.1016/j.plipres.2009.06.001
* Shears SB. Diphosphoinositol polyphosphates: metabolic messengers? Mol Pharmacol 76:236-52 (2009) doi:10.1124/mol.109.055897
* PubMed ids linked to this entry: 19439500, 19580826
